MNXR178015: thiol oxidase

Reaction: H2O2 (MNXM732620) + R'C(R)S-S(R)CR' (MNXM736909) = O2 (MNXM735438) + 2 Sulfhydryls (MNXM737765)
Mass and charge balanced.
Compounds:
- H2O2 (MNXM732620; chebi:16240), H2O2, charge 0, SMILES [H]OO[H]
- R'C(R)S-S(R)CR' (MNXM736909; chebi:17412), C2H2S2*4, charge 0, SMILES [*]C([*])SSC([*])[*]
- O2 (MNXM735438; chebi:15379), O2, charge 0, SMILES O=O
- Sulfhydryls (MNXM737765; seedM:cpd28202), CH2S*2, charge 0, SMILES [*]C([*])([H])S[H]
EC numbers: 1.8.3.2 (thiol oxidase)

The same reaction in each source database:
- ModelSEED rxn27313 (thiol oxidase; THIOL-OXIDASE-RXN.c; sulfhydryl oxidase; thiol:oxygen oxidoreductase): O2 + 2 Sulfhydryls = H2O2 + R'C(R)S-S(R)CR'
- ModelSEED rxn27314 (thiol oxidase; THIOL-OXIDASE-RXN.r; sulfhydryl oxidase; thiol:oxygen oxidoreductase): O2 + 2 Sulfhydryls = H2O2 + R'C(R)S-S(R)CR'
